OptFlux repository model iAL1006: Transport, plasma membrane (non-carrier mediated)
Organism: an organism that the file does not name
33 reactions.

1. ethanol plasma membrane diffusion (r1426)
   ethanol_C2H6O [cytosol] <=> ethanol_C2H6O [extracellular]

2. formate plasma membrane diffusion (r1427)
   formate_CH2O2 [cytosol] <=> formate_CH2O2 [extracellular]

3. H2O plasma membrane diffusion (r1428)
   H2O_H2O [cytosol] <=> H2O_H2O [extracellular]

4. heptadecenoate plasma membrane diffusion (r1429)
   heptadecenoate_C17H31O2 [cytosol] <=> heptadecenoate_C17H31O2 [extracellular]

5. artificial protein permease (r1422)
   artificial protein [cytosol] <=> artificial protein [extracellular]

6. butyrate  plasma membrane diffusion (r1423)
   butyrate_C4H8O2 [cytosol] <=> butyrate_C4H8O2 [extracellular]

7. CO2 plasma membrane diffusion (r1424)
   CO2_CO2 [cytosol] <=> CO2_CO2 [extracellular]

8. decanoate plasma membrane diffusion (r1425)
   decanoate_C10H20O2 [cytosol] <=> decanoate_C10H20O2 [extracellular]

9. 4-hydroxyphenoxyacetate  plasma membrane diffusion (r1420)
   4-hydroxyphenoxyacetate_C8H8O4 [cytosol] <=> 4-hydroxyphenoxyacetate_C8H8O4 [extracellular]

10. acetate plasma membrane diffusion (r1421)
   acetate_C2H4O2 [cytosol] <=> acetate_C2H4O2 [extracellular]

11. ACV diffusion (r1452)
   N-[L-5-amino-5-carboxypentanoyl]-L-cysteinyl-D-valine_C14H25N3O6S [cytosol] <=> N-[L-5-amino-5-carboxypentanoyl]-L-cysteinyl-D-valine_C14H25N3O6S [extracellular]

12. 2-oxy-but-3-enoate diffusion (r1451)
   2-oxy-but-3-enoate_C4H4O3 [cytosol] <=> 2-oxy-but-3-enoate_C4H4O3 [extracellular]

13. stearate plasma membrane diffusion (r1450)
   stearate_C18H36O2 [cytosol] <=> stearate_C18H36O2 [extracellular]

14. heptanoate plasma membrane diffusion (r1430)
   heptanoate_C7H14O2 [cytosol] <=> heptanoate_C7H14O2 [extracellular]

15. hexadecenoate plasma membrane diffusion (r1432)
   hexadecenoate_C16H29O2 [cytosol] <=> hexadecenoate_C16H29O2 [extracellular]

16. hexadecadienoate plasma membrane diffusion (r1431)
   hexadecadienoate_C16H27O2 [cytosol] <=> hexadecadienoate_C16H27O2 [extracellular]

17. icosanoate plasma membrane diffusion (r1434)
   icosanoate_C20H40O2 [cytosol] <=> icosanoate_C20H40O2 [extracellular]

18. hexanoate plasma membrane diffusion (r1433)
   hexanoate_C6H12O2 [cytosol] <=> hexanoate_C6H12O2 [extracellular]

19. L-lactate plasma membrane diffusion (r1436)
   (S)-lactate_C3H6O3 [cytosol] <=> (S)-lactate_C3H6O3 [extracellular]

20. laurate plasma membrane diffusion (r1435)
   laurate_C12H24O2 [cytosol] <=> laurate_C12H24O2 [extracellular]

21. methanol plasma membrane diffusion (r1438)
   methanol_CH4O [cytosol] <=> methanol_CH4O [extracellular]

22. margarate plasma membrane diffusion (r1437)
   heptadecanoate_C17H34O2 [cytosol] <=> heptadecanoate_C17H34O2 [extracellular]

23. myristate plasma membrane diffusion (r1439)
   myristate_C14H28O2 [cytosol] <=> myristate_C14H28O2 [extracellular]

24. octadecatrienoate plasma membrane diffusion (r1443)
   octadecatrienoate_C18H29O2 [cytosol] <=> octadecatrienoate_C18H29O2 [extracellular]

25. octadecadienoate plasma membrane diffusion (r1442)
   octadecadienoate_C18H31O2 [cytosol] <=> octadecadienoate_C18H31O2 [extracellular]

26. O2 plasma membrane diffusion (r1441)
   O2_O2 [extracellular] <=> O2_O2 [cytosol]

27. nonanoate plasma membrane diffusion (r1440)
   nonanoate_C9H18O2 [cytosol] <=> nonanoate_C9H18O2 [extracellular]

28. pentadecanoate plasma membrane diffusion (r1447)
   pentadecanoate_C15H29O2 [cytosol] <=> pentadecanoate_C15H29O2 [extracellular]

29. palmitate plasma membrane diffusion (r1446)
   palmitate_C16H32O2 [cytosol] <=> palmitate_C16H32O2 [extracellular]

30. octanoate plasma membrane diffusion (r1445)
   octanoate_C8H16O2 [cytosol] <=> octanoate_C8H16O2 [extracellular]

31. octadecenoate plasma membrane diffusion (r1444)
   octadecenoate_C18H33O2 [cytosol] <=> octadecenoate_C18H33O2 [extracellular]

32. phenylacetate  plasma membrane diffusion (r1449)
   phenylacetate_C8H8O2 [cytosol] <=> phenylacetate_C8H8O2 [extracellular]

33. phenoxyacetate  plasma membrane diffusion (r1448)
   phenoxyacetate_C8H8O3 [cytosol] <=> phenoxyacetate_C8H8O3 [extracellular]